# Indobufen (INN)
KEGG drug D07141

Properties:
  Formula: C18H17NO3
  Exact mass: 295.1208
  Mol weight: 295.33

Efficacy:
  Anticoagulant, Anti-inflammatory, Platelet aggregation inhibitor, COX inhibitor

Targets:
  PTGS1 (COX1)
  PTGS2 (COX2)

Pathways of the targets:
  Arachidonic acid metabolism (hsa00590)
  Platelet activation (hsa04611)

Class:
  Blood modifier agent
  DG01950  Antithrombotic agent
  DG01712  Antiplatelet agent
  Anti-inflammatory
  DG01504  Nonsteroidal anti-inflammatory drug (NSAID)
  DG01908  Anti-inflammatory drug, propionic acid derivative

Classification:
  Anatomical Therapeutic Chemical (ATC) classification > B BLOOD AND BLOOD FORMING ORGANS > B01 ANTITHROMBOTIC AGENTS > B01A ANTITHROMBOTIC AGENTS > B01AC Platelet aggregation inhibitors excl. heparin > B01AC10 Indobufen
  Drug groups > Blood modifier agent > DG01950  Antithrombotic agent > DG01712  Antiplatelet agent
  Drug groups > Anti-inflammatory > DG01504  Nonsteroidal anti-inflammatory drug (NSAID) > DG01908  Anti-inflammatory drug, propionic acid derivative
  Target-based classification of drugs > Enzymes > Oxidoreductases (EC1) > Prostaglandin synthase > PTGS1 (COX1)
  Target-based classification of drugs > Enzymes > Oxidoreductases (EC1) > Prostaglandin synthase > PTGS2 (COX2)

Comment:
  Propionic acid derivative
  ATC code: B01AC10

Cross-references:
  CAS: 63610-08-2
  PubChem: 51091480
  LigandBox: D07141
  NIKKAJI: J290.109I
